EC 4.2.3.13: (+)-delta-cadinene synthase (BRENDA) (part 1 of 2)
Reaction: (2E,6E)-farnesyl diphosphate = (+)-delta-Cadinene + diphosphate
Class: Lyases > Carbon-oxygen lyases > Acting on phosphates
Synonyms: (+)-delta-cadinene synthase, (+)-delta-cadinene synthase isoenzyme XC1, 2-trans,6-trans-farnesyl-diphosphate diphosphate-lyase (cyclizing, (+)-alpha-cadinene-forming), bifunctional sesquiterpene synthase 1, cadinene synthase, Cop4, cyclase, delta-cadinene, delta-cadinene cyclase, delta-cadinene synthase, EC 4.6.1.11, farnesyl diphosphate-delta-cadinene cyclase, sesquiterpene synthase, TPS1, TPS2
KEGG pathways: Biosynthesis of secondary metabolites; Sesquiterpenoid and triterpenoid biosynthesis
MetaCyc pathways: gossypol biosynthesis; lacinilene C biosynthesis

Protein:
- Gossypium hirsutum, Coprinopsis cinerea [Townsend 2005, Yoshikuni 2006, Sunilkumar 2006, Agger 2009]
- cv. Nanking; tree cotton; Gossypium arboreum [Tan 2000]
- cv. Nanking; two enzyme forms CAD1-A and CAD1-C1; tree cotton; Gossypium arboreum [Chen 1996]
- cv. Seabrook 12B2; sea island cotton; Gossypium barbadense [Benedict 1995, Alchanati 1998]
- resistant to Verticillium dahliae; sea island cotton; Gossypium barbadense [Bianchini 1999]
- sea island cotton; Gossypium barbadense [Benedict 2001]
- upland cotton; cv. Coker 312; Gossypium hirsutum [Martin 2003]
- upland cotton; cv. GL-5; Gossypium hirsutum [Tan 2000]
- upland cotton; cv. GL-5; cv. Sumian-6; Gossypium hirsutum [Meng 1999]
- upland cotton; glandless line WbMgl; Gossypium hirsutum [Davis 1995, Davis 1996]
- upland cotton; susceptible to Verticillium dahliae; Gossypium hirsutum [Bianchini 1999]
- CAD1-C2 (O49853) (CAD1-C2 (O49853): cv. Nanking; CAD1-C2 (O49853): tree cotton); Gossypium arboreum [Meng 1999]
- CDN1 (P93665), Q39760 (cultivar Max-9; CDN1 (P93665): var. Max-9; Q39760: var. Max-9); Gossypium hirsutum [Zebelo 2016]
- CS (Q4U3F6) (CS (Q4U3F6): isoform TPS2; cultivar HA300); Helianthus annuus [Goepfert 2009]
- J7LP58; Phyla dulcis [Attia 2012]
- Q39760, Q39761 (Q39760: cv. Nanking; Q39761: cv. Nanking); Gossypium arboreum [Chen 1995]
- Q39761; Gossypium arboreum [ennadios 2009, Loizzi 2018, Gonzalez 2016]
- Q39761 (tree cotton); Gossypium arboreum [Benedict 2001]
- TPS1 (B9S9Z3); Ricinus communis [Xie 2012]
- TPS2 (A0A1V0E4A6); Piper nigrum [Jin 2018]

Reaction and mechanism:
- (2E,6E)-farnesyl diphosphate = (+)-delta-cadinene + diphosphate (catalytic mechanism, overview); Gossypium arboreum [Loizzi 2018]
- (2E,6E)-farnesyl diphosphate = (+)-delta-cadinene + diphosphate (cyclization reaction); Gossypium hirsutum, Gossypium barbadense [Bianchini 1999]

Natural substrates and products:
- delta-cadinene synthase is a sesquiterpene cyclase that utilises the universal achiral precursor farnesyl diphosphate (FDP) to generate predominantly the bicyclic sesquiterpene delta-cadinene and about 2% germacradien-4-ol; Gossypium arboreum [Loizzi 2018]
- (2E,6E)-farnesyl diphosphate -> (+)-delta-cadinene + diphosphate; Piper nigrum, Gossypium arboreum, Gossypium hirsutum [Jin 2018, Loizzi 2018, Gonzalez 2016, Zebelo 2016]
- (2E,6E)-farnesyl diphosphate -> (+)-delta-cadinene + germacradien-4-ol + diphosphate; Gossypium arboreum [Loizzi 2018]
- 2-trans,6-trans-farnesyl diphosphate -> (+)-delta-cadinene + diphosphate; Gossypium hirsutum, Gossypium barbadense, Gossypium arboreum [Bianchini 1999, Benedict 2001]
- 2-trans,6-trans-farnesyl diphosphate -> (+)-delta-cadinene + diphosphate (amount of enzyme does not increase significantly in stems treated with Verticillium dahliae due to a high basal level of enzyme in untreated stems); Gossypium arboreum [Tan 2000]
- 2-trans,6-trans-farnesyl diphosphate -> (+)-delta-cadinene + diphosphate (the enzyme is encoded by a complex gene family that based on homology can be divided into two subfamilies, cad1-A and cad1-C); Gossypium hirsutum, Gossypium arboreum [Tan 2000]
- 2-trans,6-trans-farnesyl diphosphate -> (+)-delta-cadinene + diphosphate (the first step enzyme in the conversion of farnesyl diphosphate to sesquiterpene phytoalexins. The reaction is induced by the infection of cotton with Verticillium dahliae); Gossypium barbadense [Benedict 2001]
- 2-trans,6-trans-farnesyl diphosphate -> (+)-delta-cadinene + diphosphate (the fungal-elicited production of a (+)-delta-cadinene synthase is consistent with a role for this enzyme as the first committed step in the pathways leading to the related phytoalexins gossypol and lacinilene C in cotton); Gossypium arboreum [Chen 1995]
- 2-trans,6-trans-farnesyl diphosphate -> (+)-delta-cadinene + diphosphate (the product (+)-delta-cadinene is metabolically converted to deoxyhemigossypol, deoxyhemigossypol 6-methyl ether, hemigossypol and hemigossypol 6-methyl ether); Gossypium barbadense [Alchanati 1998]
- 2-trans,6-trans-farnesyl diphosphate -> (+)-delta-cadinene + diphosphate (the sesquiterpenoid (+)-alpha-cadinene is an intermediate in phytoalexin biosynthesis); Gossypium hirsutum [Davis 1995]
- 2-trans,6-trans-farnesyl diphosphate -> (+)-delta-cadinene + diphosphate (transcription of cad1-C is activated in stems treated with Verticillium dahliae); Gossypium hirsutum [Tan 2000]

Substrates and products:
- product: products (in vivo expression in Saccharomyces cerevisiae): delta-cadinene and a compound with a cadinene skeleton, minor products: alpha-muurolene, beta-caryophyllene, alpha-humulene and alpha-copaene; Helianthus annuus [Goepfert 2009]
- (2E,6E)-farnesyl diphosphate + H2O -> delta-cadinene + diphosphate (Cop4 generates a tertiary cadinyl cation which upon deprotonation yields its major cyclization product delta-cadinene. The cadinyl cation reacts further to yield other cyclization products (beta-cubebene, cubebol , beta-copaene, sativene)); Coprinopsis cinerea, Coprinopsis cinerea ATCC MYA-4618 [Agger 2009]
- (2E,6E)-farnesyl diphosphate -> (+)-delta-cadinene + diphosphate (product: products are about 60% (-)-alpha-copaene, 40% (+)-delta-cadinene); Ricinus communis [Xie 2012]
- (2E,6E)-farnesyl diphosphate -> delta-cadinene + diphosphate (product: bifunctional sesquiterpene synthase producing both alpha-copaene and delta-cadinene); Phyla dulcis [Attia 2012]
- (2E,6E)-farnesyl diphosphate -> delta-cadinene + diphosphate (product: delta-cadinene is one of the two main products, while alpha-muuorlene, beta-caryophyllene, alpha-humulene and alpha-copaene are minor products); Helianthus annuus [Goepfert 2009]
- (2E,6E)-farnesyl diphosphate -> delta-cadinene + diphosphate (product: major product); Coprinopsis cinerea, Coprinopsis cinerea ATCC MYA-4618 [Agger 2009]
- (2E,6Z)-farnesyl diphosphate -> (+)-delta-cadinene + diphosphate; Gossypium arboreum [ennadios 2009]
- 2-trans,6-trans-farnesyl diphosphate -> (+)-delta-cadinene + diphosphate; Gossypium hirsutum, Gossypium arboreum, Gossypium barbadense [Davis 1995, Davis 1996, Chen 1996, Benedict 1995, Chen 1995, Benedict 2001, Townsend 2005, Yoshikuni 2006]
- 2-trans,6-trans-farnesyl diphosphate -> (+)-delta-cadinene + diphosphate (nerolidyl diphosphate is an intermediate); Gossypium barbadense [Alchanati 1998]
- nerolidyl diphosphate -> (+)-delta-cadinene + alpha-bisabolol + beta-bisabolene + beta-farnesene + ?; Gossypium arboreum [Benedict 2001]
- nerolidyl diphosphate -> (+)-delta-cadinene + diphosphate; Gossypium barbadense [Alchanati 1998]

Metals and ions:
- Mg2+; Gossypium arboreum [ennadios 2009]
- Mg2+ (15 mM MgCl2 required for optimal activity, enzyme form CAD1-C); Gossypium arboreum [Chen 1996]
- Mg2+ (2.5 mM MgCl2 required for optimal activity, enzyme form CAD1-A); Gossypium arboreum [Chen 1996]
- Mg2+ (required); Gossypium arboreum, Piper nigrum [Chen 1995, Jin 2018, Loizzi 2018]
- Mg2+ (required for catalysis); Gossypium arboreum [Loizzi 2018]

Inhibitors (-):
- 2-fluorofarnesyl diphosphate; Gossypium arboreum [ennadios 2009]

IC50:
- 0.03 mM for 2-fluorofarnesyl diphosphate (0.01 mM farnesyl diphosphate); Gossypium arboreum [ennadios 2009]

KM:
- Michaelis-Menten steady-state kinetics, overview; Gossypium arboreum [Loizzi 2018]
- 0.00058 mM for (2E,6E)-farnesyl diphosphate (recombinant His6-tagged wild-type enzyme, pH 7.5, 25°C); Gossypium arboreum [Loizzi 2018]
- 0.00058 mM for (2E,6E)-farnesyl diphosphate (wild type enzyme, at pH 7.5 and 25°C); Gossypium arboreum [Loizzi 2018]
- 0.00065 mM for nerolidyl diphosphate (pH 7.5, 30ยบC, recombinant CDN1-C1 enzyme); Gossypium arboreum [Benedict 2001]
- 0.00145 mM for (2E,6E)-farnesyl diphosphate (mutant enzyme W279E, at pH 7.5 and 25°C); Gossypium arboreum [Loizzi 2018]
- 0.00145 mM for (2E,6E)-farnesyl diphosphate (recombinant mutant W279E, pH 7.5, 25°C); Gossypium arboreum [Loizzi 2018]
- 0.0017 mM for 2-trans,6-trans-farnesyl diphosphate (pH 7, 30°C, fusion protein composed of the pXC1-encoded protein and the histidine leader peptide derived from pET28); Gossypium arboreum [Chen 1995]
- 0.0019 mM for (2E,6E)-farnesyl diphosphate (mutant enzyme W279M, at pH 7.5 and 25°C); Gossypium arboreum [Loizzi 2018]
- 0.0019 mM for (2E,6E)-farnesyl diphosphate (recombinant mutant W279M, pH 7.5, 25°C); Gossypium arboreum [Loizzi 2018]
- 0.0022 mM for (2E,6E)-farnesyl diphosphate (recombinant mutant W279A, pH 7.5, 25°C); Gossypium arboreum [Loizzi 2018]
- 0.00223 mM for (2E,6E)-farnesyl diphosphate (mutant enzyme W279A, at pH 7.5 and 25°C); Gossypium arboreum [Loizzi 2018]
- 0.0024 mM for (2E,6Z)-farnesyl diphosphate (D451A mutant protein); Gossypium arboreum [ennadios 2009]
- 0.0031 mM for (2E,6Z)-farnesyl diphosphate (D452A mutant protein); Gossypium arboreum [ennadios 2009]
- 0.0032 mM for (2E,6E)-farnesyl diphosphate (wild type enzyme, at pH 7.5 and 25°C); Gossypium arboreum [Loizzi 2018]
- 0.0032 mM for (2E,6E)-farnesyl diphosphate (wild type enzyme, at pH 8.0 and 30°C); Gossypium arboreum [Gonzalez 2016]
- 0.0032 mM for (2E,6Z)-farnesyl diphosphate (wild-type protein); Gossypium arboreum [ennadios 2009]
- 0.00428 mM for (2E,6E)-farnesyl diphosphate (mutant enzyme W279Y, at pH 7.5 and 25°C); Gossypium arboreum [Loizzi 2018]
- 0.0043 mM for (2E,6E)-farnesyl diphosphate (recombinant mutant W279Y, pH 7.5, 25°C); Gossypium arboreum [Loizzi 2018]
- 0.0048 mM for (2E,6E)-farnesyl diphosphate (pH 7.5, 30°C); Phyla dulcis [Attia 2012]
- 0.00605 mM for 2-trans,6-trans-farnesyl diphosphate (pH 7.5, 30ยบC, recombinant CDN1-C1 enzyme); Gossypium arboreum [Benedict 2001]
- 0.007 mM for 2-trans,6-trans-farnesyl diphosphate (isoenzyme CAD1-A, pH 8.7, 30°C); Gossypium arboreum [Chen 1996]
- 0.008 mM for (2E,6E)-farnesyl diphosphate (mutant enzyme W279Q, at pH 7.5 and 25°C); Gossypium arboreum [Loizzi 2018]
- 0.008 mM for (2E,6E)-farnesyl diphosphate (recombinant mutant W279Q, pH 7.5, 25°C); Gossypium arboreum [Loizzi 2018]
- 0.0092 mM for (2E,6E)-farnesyl diphosphate (recombinant mutant W279D, pH 7.5, 25°C); Gossypium arboreum [Loizzi 2018]
- 0.00924 mM for (2E,6E)-farnesyl diphosphate (mutant enzyme W279D, at pH 7.5 and 25°C); Gossypium arboreum [Loizzi 2018]
- 0.00945 mM for (2E,6E)-farnesyl diphosphate (mutant enzyme W279L, at pH 7.5 and 25°C); Gossypium arboreum [Loizzi 2018]
- 0.0095 mM for (2E,6E)-farnesyl diphosphate (recombinant mutant W279L, pH 7.5, 25°C); Gossypium arboreum [Loizzi 2018]
- 0.0106 mM for 2-trans,6-trans-farnesyl diphosphate; Gossypium hirsutum [Townsend 2005]
- 0.0184 mM for (2E,6E)-farnesyl diphosphate (pH and temperature not specified in the publication); Piper nigrum [Jin 2018]
- 0.043 mM for (2E,6Z)-farnesyl diphosphate (D308A mutant protein); Gossypium arboreum [ennadios 2009]

kcat:
- 0.00059 s-1 for (2E,6E)-farnesyl diphosphate (mutant enzyme W279E, at pH 7.5 and 25°C); Gossypium arboreum [Loizzi 2018]
- 0.00059 s-1 for (2E,6E)-farnesyl diphosphate (recombinant mutant W279E, pH 7.5, 25°C); Gossypium arboreum [Loizzi 2018]
- 0.00067 s-1 for (2E,6E)-farnesyl diphosphate (mutant enzyme W279D, at pH 7.5 and 25°C); Gossypium arboreum [Loizzi 2018]
- 0.00067 s-1 for (2E,6E)-farnesyl diphosphate (recombinant mutant W279D, pH 7.5, 25°C); Gossypium arboreum [Loizzi 2018]
- 0.00073 s-1 for (2E,6E)-farnesyl diphosphate (mutant enzyme W279Y, at pH 7.5 and 25°C); Gossypium arboreum [Loizzi 2018]
- 0.00073 s-1 for (2E,6E)-farnesyl diphosphate (recombinant mutant W279Y, pH 7.5, 25°C); Gossypium arboreum [Loizzi 2018]
- 0.001 s-1 for (2E,6E)-farnesyl diphosphate (wild type enzyme, at pH 7.5 and 25°C); Gossypium arboreum [Loizzi 2018]
- 0.00109 s-1 for (2E,6E)-farnesyl diphosphate (mutant enzyme W279M, at pH 7.5 and 25°C); Gossypium arboreum [Loizzi 2018]
- 0.0011 s-1 for (2E,6E)-farnesyl diphosphate (recombinant mutant W279M, pH 7.5, 25°C); Gossypium arboreum [Loizzi 2018]
- 0.00127 s-1 for (2E,6E)-farnesyl diphosphate (His-tagged recombinant enzyme, at pH 7.5 and 25°C); Gossypium arboreum [Loizzi 2018]
- 0.00127 s-1 for (2E,6E)-farnesyl diphosphate (recombinant His6-tagged wild-type enzyme, pH 7.5, 25°C); Gossypium arboreum [Loizzi 2018]
- 0.003 s-1 for (2E,6E)-farnesyl diphosphate (mutant enzyme W279Q, at pH 7.5 and 25°C); Gossypium arboreum [Loizzi 2018]
- 0.003 s-1 for (2E,6E)-farnesyl diphosphate (recombinant mutant W279Q, pH 7.5, 25°C); Gossypium arboreum [Loizzi 2018]
- 0.0031 s-1 for (2E,6E)-farnesyl diphosphate (recombinant mutant W279A, pH 7.5, 25°C); Gossypium arboreum [Loizzi 2018]
- 0.00312 s-1 for (2E,6E)-farnesyl diphosphate (mutant enzyme W279A, at pH 7.5 and 25°C); Gossypium arboreum [Loizzi 2018]
- 0.0038 s-1 for (2E,6E)-farnesyl diphosphate (mutant enzyme W279L, at pH 7.5 and 25°C); Gossypium arboreum [Loizzi 2018]
- 0.0038 s-1 for (2E,6E)-farnesyl diphosphate (recombinant mutant W279L, pH 7.5, 25°C); Gossypium arboreum [Loizzi 2018]
- 0.01 s-1 for (2E,6E)-farnesyl diphosphate (wild type enzyme, at pH 8.0 and 30°C); Gossypium arboreum [Gonzalez 2016]
- 0.01 s-1 for (2E,6Z)-farnesyl diphosphate (wild-type protein); Gossypium arboreum [ennadios 2009]
- 0.012 s-1 for (2E,6Z)-farnesyl diphosphate (D308A mutant protein); Gossypium arboreum [ennadios 2009]
- 0.014 s-1 for (2E,6Z)-farnesyl diphosphate (D452A mutant protein); Gossypium arboreum [ennadios 2009]
- 0.033 s-1 for 2-trans,6-trans-farnesyl diphosphate (fusion protein composed of the pXC1-encoded protein and the histidine leader peptide derived from pET28, pH 7, 30°C); Gossypium arboreum [Chen 1995]
- 0.04 s-1 for (2E,6E)-farnesyl diphosphate (pH 7.5, 30°C); Phyla dulcis [Attia 2012]
- 0.043 s-1 for (2E,6Z)-farnesyl diphosphate (D451A mutant protein); Gossypium arboreum [ennadios 2009]
- 0.694 s-1 for (2E,6E)-farnesyl diphosphate (pH and temperature not specified in the publication); Piper nigrum [Jin 2018]

kcat/KM:
- 0.073 mM-1 s-1 for (2E,6E)-farnesyl diphosphate (recombinant mutant W279D, pH 7.5, 25°C); Gossypium arboreum [Loizzi 2018]
- 0.17 mM-1 s-1 for (2E,6E)-farnesyl diphosphate (recombinant mutant W279Y, pH 7.5, 25°C); Gossypium arboreum [Loizzi 2018]
- 0.38 mM-1 s-1 for (2E,6E)-farnesyl diphosphate (recombinant mutant W279Q, pH 7.5, 25°C); Gossypium arboreum [Loizzi 2018]
- 0.4 mM-1 s-1 for (2E,6E)-farnesyl diphosphate (recombinant mutant W279L, pH 7.5, 25°C); Gossypium arboreum [Loizzi 2018]
- 0.41 mM-1 s-1 for (2E,6E)-farnesyl diphosphate (recombinant mutant W279E, pH 7.5, 25°C); Gossypium arboreum [Loizzi 2018]
- 0.58 mM-1 s-1 for (2E,6E)-farnesyl diphosphate (recombinant mutant W279M, pH 7.5, 25°C); Gossypium arboreum [Loizzi 2018]
- 0.7 mM-1 s-1 for (2E,6E)-farnesyl diphosphate (mutant enzyme W279D, at pH 7.5 and 25°C); Gossypium arboreum [Loizzi 2018]
- 1.41 mM-1 s-1 for (2E,6E)-farnesyl diphosphate (recombinant mutant W279A, pH 7.5, 25°C); Gossypium arboreum [Loizzi 2018]
- 1.7 mM-1 s-1 for (2E,6E)-farnesyl diphosphate (mutant enzyme W279Y, at pH 7.5 and 25°C); Gossypium arboreum [Loizzi 2018]
- 14 mM-1 s-1 for (2E,6E)-farnesyl diphosphate (mutant enzyme W279A, at pH 7.5 and 25°C); Gossypium arboreum [Loizzi 2018]
- 2.2 mM-1 s-1 for (2E,6E)-farnesyl diphosphate (recombinant His6-tagged wild-type enzyme, pH 7.5, 25°C); Gossypium arboreum [Loizzi 2018]
- 2.5 mM-1 s-1 for (2E,6E)-farnesyl diphosphate (mutant enzyme W279Q, at pH 7.5 and 25°C); Gossypium arboreum [Loizzi 2018]
- 21.7 mM-1 s-1 for (2E,6E)-farnesyl diphosphate (wild type enzyme, at pH 7.5 and 25°C); Gossypium arboreum [Loizzi 2018]
- 3.1 mM-1 s-1 for (2E,6E)-farnesyl diphosphate (wild type enzyme, at pH 8.0 and 30°C); Gossypium arboreum [Gonzalez 2016]
- 31 mM-1 s-1 for (2E,6E)-farnesyl diphosphate (wild type enzyme, at pH 7.5 and 25°C); Gossypium arboreum [Loizzi 2018]
- 37.7 mM-1 s-1 for (2E,6E)-farnesyl diphosphate (pH and temperature not specified in the publication); Piper nigrum [Jin 2018]
- 4 mM-1 s-1 for (2E,6E)-farnesyl diphosphate (mutant enzyme W279L, at pH 7.5 and 25°C); Gossypium arboreum [Loizzi 2018]
- 4.1 mM-1 s-1 for (2E,6E)-farnesyl diphosphate (mutant enzyme W279E, at pH 7.5 and 25°C); Gossypium arboreum [Loizzi 2018]
- 5.7 mM-1 s-1 for (2E,6E)-farnesyl diphosphate (mutant enzyme W279M, at pH 7.5 and 25°C); Gossypium arboreum [Loizzi 2018]

Specific activity:
- enzyme activity appears between 26 and 33 days postanthesis, reaches a maximum at 38 days postanthesis and then sharply declines; Gossypium hirsutum [Martin 2003]
- in roots the activity increases on day 7 post germination. In cotyledons and hypocotyls the activity decreases on day 7 post germination; Gossypium hirsutum, Gossypium arboreum [Tan 2000]
- in the early stages of infection with a defoliating isolate of the pathogen Verticillium dahliae, the enzyme activity in resistant plants increases more quickly than in susceptible plants; Gossypium hirsutum, Gossypium barbadense [Bianchini 1999]
- specific activity of the enzyme increases concomitantly with the cad1 transcripts in developing cottonseeds; Gossypium hirsutum, Gossypium arboreum [Meng 1999]
- 0.0000487 µmol/min/mg ([3H] farnesyl diphosphate); Gossypium hirsutum [Townsend 2005]
- 0.000405 µmol/min/mg (27 days postanthesis); Gossypium hirsutum [Meng 1999]
- 0.0005 µmol/min/mg (60 days postanthesis); Gossypium hirsutum [Meng 1999]
- 0.000746 µmol/min/mg (35 days postanthesis); Gossypium hirsutum [Meng 1999]
- 0.000988 µmol/min/mg (40 days postanthesis); Gossypium hirsutum [Meng 1999]
- 0.021 µmol/min/mg (CAD1-A isozyme, expressed in Escherichia coli); Gossypium arboreum [Chen 1996]
- 0.03 µmol/min/mg (recombinant protein); Gossypium arboreum [Chen 1995]
- 0.036 µmol/min/mg (CAD1-A isozyme, removal of 15 amino acids by thrombin cleavage); Gossypium arboreum [Chen 1996]
- 0.433 µmol/min/mg; Gossypium hirsutum [Davis 1995]

Function:
- PnTPS2-transformed yeast cells accumulate delta-cadinol as a major product (91%) and smaller amounts of alpha-cadinene (2%) and delta-cadinene (7%). Recombinant expression of Piper nigrum germacrene D synthase (PnGDS) in yeast yields increased beta-cadinene and alpha-copaene contents; Piper nigrum [Jin 2018]
- catalytic mechanisms of (+)-delta-cadinene synthase (DCS) and germacradien-4-ol synthase (GdolS) catalysed conversions of (2E,6E)-farnesyl diphosphate to of (+)-delta-cadinene and germacradien-4-ol, analysis of the mechanism by which sesquiterpene synthases discriminate between deprotonation and reaction with a nucleophilic water molecule, molecular dynamics simulations, overview. Enzyme active site structure with bound Mg2+ ions; Gossypium arboreum [Loizzi 2018]
- evolution (the CAD is encoded by a gene family, which is divided into two subfamilies CAD1-A and CAD1-C (Cdn1-C1, Cdn1-C14, Cdn1-A and Cdn1-C3), based on sequence similarities. The diploid genome of Gossypium arboreum contains about six members of CAD1- C and a single copy of CAD1-A); Gossypium hirsutum [Zebelo 2016]
- malfunction (if W279 in delta-cadinene synthase is replaced with various smaller amino acids, the ratio of alcohol versus hydrocarbon product is directly proportional to the van der Waals volume of the amino acid side chain. Mutant DCS-W279A is a catalytically highly efficient germacradien-4-ol synthase that produces predominantly germacradien-4-ol in addition to 11% delta-cadinene); Gossypium arboreum [Loizzi 2018]
- metabolism (possible mechanism of sesquiterpene synthases from Piper nigrum. The reaction pathway is based on 1,10-ring closure pathway including enzyme PnCO/CDS); Piper nigrum [Jin 2018]
- physiological function (enzyme DCS from Gossypium arboreum produces (+)-delta-cadinene in the first committed step of the biosynthetic pathway to the phytoalexin gossypol); Gossypium arboreum [Loizzi 2018]
- physiological function (in cotton, (+)-delta-cadinene synthase (CAD) catalyses the cyclization of farnesyl diphosphate to (+)-delta-cadinene via a nerolidyl diphosphate intermediate and is the first step in the biosynthesis of gossypol and its precursor terpene aldehyde); Gossypium hirsutum [Zebelo 2016]
- physiological function (in cotton, (+)-delta-cadinene synthase (CAD) catalyses the cyclization of farnesyl diphosphate to (+)-delta-cadinene via a nerolidyl diphosphate intermediate and is the first step in the biosynthesis of gossypol and its precursor terpene aldehyde. Increased enzyme expression due to jasmonic acid treatment or plant growth-promoting rhizobacteria (PGPR) treatment leads to increased levels of gossypol in plants. Cotton pathogen Spodoptera exigua shows reduced larval feeding and development on PGPR-treated plants); Gossypium hirsutum [Zebelo 2016]
- physiological function (the enzyme distributes to systemic resistance in cotton against beet armyworm Spodoptera exigua); Gossypium hirsutum [Zebelo 2016]
- physiological function (the enzyme is involved in biosynthesis of beta-copaene and beta-cadinene (EC 4.2.3.13). In the unripe fruit, thirteen sesquiterpenes including beta-caryophyllene, delta-elemene, alpha-copaene, cubebene, alpha-humulene, delta-cadinol, and gamma- and delta-cadinenes are found. beta-Caryophyllene is the most abundant compound among the observed sesquiterpenes (65.8% of the total), followed by copaene (8.3%). During fruit ripening, the contents of the sesquiterpenes derived from germacrene D, such as cubebene, copaene, cubeol, and germacrene D-4?-ol, are progressively declined, most likely due to diminished total germacrene D synthase activity); Piper nigrum [Jin 2018]

Expression:
- up-regulated (Rhizobacteria (Bacillus spp.) increase (+)-delta-cadinene synthase gene expression 2fold as compared to the control); Gossypium hirsutum [Zebelo 2016]
- up-regulated (jasmonic acid induces the enzyme. Plant growth-promoting rhizobacteria (PGPR) treatment induces increased level of gossypol in cotton PGPR-treated plants. Cotton pathogen Spodoptera exigua shows reduced larval feeding and development on PGPR-treated plants); Gossypium hirsutum [Zebelo 2016]

Source tissue:
- isozyme real-time PCR expression analysis in leaves of cotton from various plant treatments; Gossypium hirsutum [Zebelo 2016]
- cell suspension culture (time-dependent 10fold increase in mRNA in response to a challenge by preparation from Verticillium dahliae); Gossypium arboreum [Chen 1995]
- cotyledon; Gossypium hirsutum, Gossypium arboreum [Tan 2000]
- cotyledon (stimulated to produce sesquiterpenoid phytoalexins by inoculation with Xanthomonas campestris pv. malvacearum, or by injection of oligogalacturonide elicitor); Gossypium hirsutum [Davis 1995]
- flower; Gossypium hirsutum, Gossypium arboreum [Tan 2000]
- fruit; Piper nigrum [Jin 2018]
- glandular trichome; Helianthus annuus [Goepfert 2009]
- leaf; Gossypium hirsutum, Gossypium arboreum, Phyla dulcis, Piper nigrum [Tan 2000, Attia 2012, Jin 2018, Zebelo 2016]
- leaf (only young leaf); Helianthus annuus [Goepfert 2009]
- pericarp; Gossypium hirsutum, Gossypium arboreum [Tan 2000]
- petal; Gossypium hirsutum, Gossypium arboreum [Tan 2000]
- root; Gossypium hirsutum, Gossypium arboreum, Piper nigrum [Tan 2000, Jin 2018]
- seed; Gossypium hirsutum [Martin 2003, Meng 1999]
- stele; Gossypium barbadense [Benedict 1995]
- stele (infected with Verticillium dahliae. Verticillium dahliae initiates a signal in the stele tissue that results in an increased steady-state level of delta-cadinene synthase mRNA and an increased activity of delta-cadinene synthase); Gossypium barbadense [Alchanati 1998]
- stem; Gossypium hirsutum, Gossypium arboreum, Piper nigrum [Tan 2000, Jin 2018]
- trichome; Helianthus annuus [Goepfert 2009]

Variants:
- if W279 in delta-cadinene synthase is replaced with various smaller amino acids, the ratio of alcohol versus hydrocarbon product is directly proportional to the van der Waals volume of the amino acid side chain; Gossypium arboreum [Loizzi 2018]
- D307A (aspartate-rich motif interacts with putative Mg2+); Gossypium arboreum [ennadios 2009]
- D308A (aspartate-rich motif interacts with putative Mg2+); Gossypium arboreum [ennadios 2009]
- D311A (aspartate-rich motif interacts with putative Mg2+); Gossypium arboreum [ennadios 2009]
- D451A (aspartate-rich motif interacts with putative Mg2+); Gossypium arboreum [ennadios 2009]
- D452A (aspartate-rich motif interacts with putative Mg2+); Gossypium arboreum [ennadios 2009]
- E455A (aspartate-rich motif interacts with putative Mg2+); Gossypium arboreum [ennadios 2009]
- L405H (mutation alters product selectivity from (+)-d-cadinene to germacrene D-4-ol (53%). Mutation improves the solubility of the enzyme); Gossypium hirsutum [Yoshikuni 2006]
- N403P (mutation significantly alters the product selectivity to germacrene D-4-ol (52%)); Gossypium hirsutum [Yoshikuni 2006]
- N403P/L405H (mutant maintains its specific activity and shows higher selectivity to germacrene D-4-ol in vivo (up to 93%)); Gossypium hirsutum [Yoshikuni 2006]
- N403P/L405H (the double-mutant DCS converts farnesyl diphosphate into germacradien-4-ol (93%) and an additional unidentified cyclic sesquiterpene alcohol. The catalytic activity of DCS mutant N403P/L405H is severely compromised relative to that of the wild-type enzyme); Gossypium arboreum [Loizzi 2018]
- N403P/L405H (the mutant enzyme converts (2E,6E)-farnesyl diphosphate into germacradien-4-ol (93%) and an additional unidentified cyclic sesquiterpene alcohol.However, the catalytic activity of the mutant is severely compromised relative to that of the wild type enzyme); Gossypium arboreum [Loizzi 2018]
- S30W (inactive); Gossypium arboreum [Gonzalez 2016]
- W24S (inactive); Gossypium arboreum [Gonzalez 2016]
- W279A (site-directed mutagenesis, the mutant is a catalytically highly efficient germacradien-4-ol synthase that produces predominantly germacradien-4-ol in addition to 11% delta-cadinene); Gossypium arboreum [Loizzi 2018]
- W279A (the mutant is a catalytically highly efficient germacradien-4-ol synthase that produces predominantly germacradien-4-ol (89%) in addition to 11% (+)-delta-cadinene); Gossypium arboreum [Loizzi 2018]
- W279D (site-directed mutagenesis, the mutant shows altered substrate specificity and increased germacradien-4-ol synthase activity compared to the wild-type enzyme); Gossypium arboreum [Loizzi 2018]
- W279D (the mutant produces 60% germacradien-4-ol and 40% (+)-delta-cadinene from (2E,6E)-farnesyl diphosphate); Gossypium arboreum [Loizzi 2018]
- W279E (site-directed mutagenesis, the mutant shows altered substrate specificity and increased germacradien-4-ol synthase activity compared to the wild-type enzyme); Gossypium arboreum [Loizzi 2018]
- W279E (the mutant produces 50% germacradien-4-ol and 50% (+)-delta-cadinene from (2E,6E)-farnesyl diphosphate); Gossypium arboreum [Loizzi 2018]
- W279L (site-directed mutagenesis, the mutant shows altered substrate specificity and increased germacradien-4-ol synthase activity compared to the wild-type enzyme); Gossypium arboreum [Loizzi 2018]
- W279L (the mutant produces 32% germacradien-4-ol and 68% (+)-delta-cadinene from (2E,6E)-farnesyl diphosphate); Gossypium arboreum [Loizzi 2018]
- W279M (site-directed mutagenesis, the mutant shows altered substrate specificity and increased germacradien-4-ol synthase activity compared to the wild-type enzyme); Gossypium arboreum [Loizzi 2018]
- W279M (the mutant produces 35% germacradien-4-ol and 65% (+)-delta-cadinene from (2E,6E)-farnesyl diphosphate); Gossypium arboreum [Loizzi 2018]
- W279Q (site-directed mutagenesis, the mutant shows altered substrate specificity and increased germacradien-4-ol synthase activity compared to the wild-type enzyme); Gossypium arboreum [Loizzi 2018]
- W279Q (the mutant produces 40% germacradien-4-ol and 60% (+)-delta-cadinene from (2E,6E)-farnesyl diphosphate); Gossypium arboreum [Loizzi 2018]
- W279Y (site-directed mutagenesis, the mutant shows altered substrate specificity and increased germacradien-4-ol synthase activity compared to the wild-type enzyme); Gossypium arboreum [Loizzi 2018]
- W279Y (the mutant produces 17% germacradien-4-ol and 83% (+)-delta-cadinene from (2E,6E)-farnesyl diphosphate); Gossypium arboreum [Loizzi 2018]

References:
[Davis 1995] Davis, G.D.; Essenberg, M. (+)-delta-Cadinene is a product of sesquiterpene cyclase activity in cotton (1995), Phytochemistry, 39, 553-567.
[Davis 1996] Davis, E.M.; Tsuji, J.; Davis, G.D.; Pierce, M.L.; Essenberg, M. Purification of (+)-delta-cadinene synthase, a sesquiterpene cyclase from bacteria-inoculated cotton foliar tissue (1996), Phytochemistry, 41, 1047-1055.
[Chen 1996] Chen, X.Y.; Wang, M.; Chen, Y.; Davisson, V.J.; Heinstein, P. Cloning and heterologous expression of a second (+)-delta-cadinene synthase from Gossypium arboreum (1996), J. Nat. Prod., 59, 944-951.
[Benedict 1995] Benedict, C.R.; Alchanati, I.; Harvey, P.J.; Liu, J.; Stipanovic, R.D.; Bell, A.A. The enzymatic formation of delta-cadinene from farnesyl diphosphate in extracts of cotton (1995), Phytochemistry, 39, 327-331.
[Alchanati 1998] Alchanati, I.; Acreman Patel, J.A.; Liu, J.; Benedict, C.R.; Stipanovic, R.D.; Bell, A.A.; Cui, Y.; Magill, C.W. The enzymatic cyclization of nerolidyl diphosphate by delta-cadinene synthase from cotton stele tissue infected with Verticillium dahlia (1998), Phytochemistry, 47, 961-967.
[Chen 1995] Chen, X.Y.; Chen, Y.; Heinstein, P.; Davisson, V.J. Cloning, expression, and characterization of (+)-delta-cadinene synthase: a catalyst for cotton phytoalexin biosynthesis (1995), Arch. Biochem. Biophys., 324, 255-266.
[Bianchini 1999] Bianchini, G.M.; Stipanovic, R.D.; Bell, A.A. Induction of delta-cadinene synthase and sesquiterpenoid phytoalexins in cotton by Verticillium dahliae (1999), J. Agric. Food Chem., 47, 4403-4406.
[Benedict 2001] Benedict, C.R.; Lu, J.L.; Pettigrew, D.W.; Liu, J.; Stipanovic, R.D.; Williams, H.J. The cyclization of farnesyl diphosphate and nerolidyl diphosphate by a purified recombinant delta-cadinene synthase (2001), Plant Physiol., 125, 1754-1765.
[Tan 2000] Tan, X.P.; Liang, W.Q.; Liu, C.J.; Luo, P.; Heinstein, P.; Chen, X.Y. Expression pattern of (+)-delta-cadinene synthase genes and biosynthesis of sesquiterpene aldehydes in plants of Gossypium arboreum L (2000), Planta, 210, 644-651.
[Martin 2003] Martin, G.S.; Liu, J.; Benedict, C.R.; Stipanovic, R.D.; Magill, C.W. Reduced levels of cadinane sesquiterpenoids in cotton plants expressing antisense (+)-delta-cadinene synthase (2003), Phytochemistry, 62, 31-38.
[Meng 1999] Meng, Y.L.; Jia, J.W.; Liu, C.J.; Liang, W.Q.; Heinstein, P.; Chen, X.Y. Coordinated accumulation of (+)-delta-cadinene synthase mRNAs and gossypol in developing seeds of Gossypium hirsutum and a new member of the cad1 family from G. arboreum (1999), J. Nat. Prod., 62, 248-252.
[Townsend 2005] Townsend, B.J.; Poole, A.; Blake, C.J.; Llewellyn, D.J. Antisense suppression of a (+)-delta-cadinene synthase gene in cotton prevents the induction of this defense response gene during bacterial blight infection but not its constitutive expression (2005), Plant Physiol., 138, 516-528.
[Yoshikuni 2006] Yoshikuni, Y.; Martin, V.J.; Ferrin, T.E.; Keasling, J.D. Engineering cotton (+)-delta -cadinene synthase to an altered function: germacrene D-4-ol synthase (2006), Chem. Biol., 13, 91-98.
[Sunilkumar 2006] Sunilkumar, G.; Campbell, L.M.; Puckhaber, L.; Stipanovic, R.D.; Rathore, K.S. Engineering cottonseed for use in human nutrition by tissue-specific reduction of toxic gossypol (2006), Proc. Natl. Acad. Sci. USA, 103, 18054-18059.
[ennadios 2009] ennadios, H.A.; Gonzalez, V.; Di Costanzo, L.; Li, A.; Yu, F.; Miller, D.J.; Allemann, R.K.; Christianson, D.W. Crystal structure of (+)-delta-cadinene synthase from Gossypium arboreum and evolutionary divergence of metal binding motifs for catalysis (2009), Biochemistry, 48, 6175-6183.
[Goepfert 2009] Goepfert, J.C.; Macnevin, G.; Ro, D.K.; Spring, O. Identification, functional characterization and developmental regulation of sesquiterpene synthases from sunflower capitate glandular trichomes (2009), BMC Plant Biol., 9, 86.
[Agger 2009] Agger, S.; Lopez-Gallego, F.; Schmidt-Dannert, C. Diversity of sesquiterpene synthases in the basidiomycete Coprinus cinereus (2009), Mol. Microbiol., 72, 1181-1195.
[Attia 2012] Attia, M.; Kim, S.U.; Ro, D.K. Molecular cloning and characterization of (+)-epi-alpha-bisabolol synthase, catalyzing the first step in the biosynthesis of the natural sweetener, hernandulcin, in Lippia dulcis (2012), Arch. Biochem. Biophys., 527, 37-44.
[Xie 2012] Xie, X.; Kirby, J.; Keasling, J.D. Functional characterization of four sesquiterpene synthases from Ricinus communis (castor bean) (2012), Phytochemistry, 78, 20-28.
[Jin 2018] Jin, Z.; Kwon, M.; Lee, A.R.; Ro, D.K.; Wungsintaweekul, J.; Kim, S.U. Molecular cloning and functional characterization of three terpene synthases from unripe fruit of black pepper (Piper nigrum) (2018), Arch. Biochem. Biophys., 638, 35-40 .
[Loizzi 2018] Loizzi, M.; Gonzalez, V.; Miller, D.J.; Allemann, R.K. Nucleophilic water capture or proton loss single amino acid switch converts delta-cadinene synthase into germacradien-4-ol synthase (2018), ChemBioChem, 19, 100-105 .
[Gonzalez 2016] Gonzalez, V.; Grundy, D.J.; Faraldos, J.A.; Allemann, R.K. The amino-terminal segment in the beta-domain of delta-cadinene synthase is essential for catalysis (2016), Org. Biomol. Chem., 14, 7451-7454 .
[Zebelo 2016] Zebelo, S.; Song, Y.; Kloepper, J.W.; Fadamiro, H. Rhizobacteria activates (+)-delta-cadinene synthase genes and induces systemic resistance in cotton against beet armyworm (Spodoptera exigua) (2016), Plant Cell Environ., 39, 935-943 .